Organism: Mus musculus

Components:
1. Chd3 (UniProt B1AR17)
2. Hdac1 (Histone deacetylase 1, UniProt O09106), 2 copies
3. Hdac2 (Histone deacetylase 2, UniProt P70288)
4. Rbbp4 (Histone-binding protein RBBP4, UniProt Q60972)
5. Rbbp7 (Histone-binding protein RBBP7, UniProt Q60973)
6. Chd4 (ATP-dependent chromatin remodeler CHD4, UniProt Q6PDQ2)
7. Gatad2a (Transcriptional repressor p66 alpha, UniProt Q8CHY6)
8. Mta1 (Metastasis-associated protein MTA1, UniProt Q8K4B0), 2 copies
9. Gatad2b (Transcriptional repressor p66-beta, UniProt Q8VHR5)
10. Mta3 (Metastasis-associated protein MTA3, UniProt Q924K8)
11. Mta2 (Metastasis-associated protein MTA2, UniProt Q9R190)
12. Mbd3 (Methyl-CpG-binding domain protein 3, UniProt Q9Z2D8)

EC: 3.5.1.98, 3.6.4.12
Rhea reactions: RHEA:13065, RHEA:58196
Evidence: biological system reconstruction evidence based on inference from background scientific knowledge used in manual assertion (ECO:0005547)
References: PMID 25123934, PMID 27098840, PMID 23340908, PMID 21734722, PMID 16428440, PMID 24920672

Complex: MBD3/NuRD nucleosome remodeling and deacetylase complex
Complex Portal accession: CPX-954
Also called: Mi-2/NuRD complex; nucleosome remodeling and deacetylase complex; Mi-2 complex

Corepressor complex that couples histone deacetylase and ATP-dependent chromatin remodeling activities. It regulates the higher-order structure of chromatin, making chromatin more compact by removing acetyl groups from nucleosomes, and has important roles in the regulation of gene expression, DNA damage repair and cell differentiation. The core of the complex is composed of six groups of proteins, each one with several paralogues (Hdac1/2, Mta1/2/3, Rbbp4/7, Gatad2a/b, Mbd3, and Chd3/4). Combinatorial assembly of these isoforms contributes to the targeting and function of the complex. It is currently not known whether Gatad2a/Gatad2b, Rbbp4/Rbbp7, and Mta1/Mta2/Mta3 form heterodimers/trimers or mutually exclusive homodimers/trimers. The Chd3/4 ATPase, utilizes energy derived from hydrolysis of ATP for DNA sliding and repositioning of nucleosomes. The second catalytic subunit, Hdac1/2 (histone deacetylase), deacetylates acetylated lysine residues of histone and non-histone proteins. This dual enzymatic activity is proposed to be important for the efficient formation of heterochromatin with densely packed hypoacetylated nucleosomes and the rapid termination of gene transcription. In addition to the well-described core subunits, a large number of proteins have been reported to interact with the NuRD complex, like Doc1 (O35207), Kpna2 (P52293), Zmynd8 (A2A484), Znf512b/532/592/687(Q6PHP4, Q6NXK2 , Q8BHZ4, Q9D2D7), Sall4 (Q8BX22), Prmt5 (Q8CIG8), Mep50 (Q99J09). They also contribute to dictate the different biological functions of the NuRD complex.

Properties: Rbbp4 and Rbbp7 interactions with the NuRD complex are salt-stable but detergent-sensitive and they partially dissociate from the NuRD complex in a subunit exchange assay, suggesting that they have a dynamic role in the complex. The Hdac1:Mta1 dimer recruits four molecules of Rbbp4/7 to the NuRD complex.

Gene Ontology: damaged DNA binding (GO:0003684); DNA damage sensor activity (GO:0140612); NuRD complex (GO:0016581); regulation of stem cell differentiation (GO:2000736); core promoter sequence-specific DNA binding (GO:0001046); DNA binding (GO:0003677); histone deacetylase activity (GO:0004407); positive regulation of transcription, DNA-templated (GO:0045893); regulation of cell fate specification (GO:0042659); ATP binding (GO:0005524); histone binding (GO:0042393); DNA-dependent ATPase activity (GO:0008094); chromatin remodeling (GO:0006338); DNA helicase activity (GO:0003678); negative regulation of transcription, DNA-templated (GO:0045892); ATPase-dependent chromatin remodeler activity (GO:0140658)